Siroheme biosynthesis in Pseudomonas savastanoi pv. phaseolicola (strain 1448A / Race 6) (Pseudomonas syringae pv. phaseolicola (strain 1448A / Race 6))

Class: Porphyrin-containing compound metabolism

Sub-pathway: precorrin-2 from uroporphyrinogen III
Step 1 of 1: Siroheme synthase, gene cysG (PSPPH_3088), UniProt Q48H75, EC 2.1.1.107, 1.3.1.76, 4.99.1.4
  uroporphyrinogen III + 2 S-adenosyl-L-methionine = precorrin-2 + 2 S-adenosyl-L-homocysteine + H(+) [RHEA:32459]
  precorrin-2 + NAD(+) = sirohydrochlorin + NADH + 2 H(+) [RHEA:15613]
  siroheme + 2 H(+) = sirohydrochlorin + Fe(2+) [RHEA:24360]
  Evidence for the pathway: by sequence model

Sub-pathway: sirohydrochlorin from precorrin-2
Step 1 of 1: Siroheme synthase, gene cysG (PSPPH_3088), UniProt Q48H75, EC 2.1.1.107, 1.3.1.76, 4.99.1.4
  uroporphyrinogen III + 2 S-adenosyl-L-methionine = precorrin-2 + 2 S-adenosyl-L-homocysteine + H(+) [RHEA:32459]
  precorrin-2 + NAD(+) = sirohydrochlorin + NADH + 2 H(+) [RHEA:15613]
  siroheme + 2 H(+) = sirohydrochlorin + Fe(2+) [RHEA:24360]
  Evidence for the pathway: by sequence model

Sub-pathway: siroheme from sirohydrochlorin
Step 1 of 1: Siroheme synthase, gene cysG (PSPPH_3088), UniProt Q48H75, EC 2.1.1.107, 1.3.1.76, 4.99.1.4
  uroporphyrinogen III + 2 S-adenosyl-L-methionine = precorrin-2 + 2 S-adenosyl-L-homocysteine + H(+) [RHEA:32459]
  precorrin-2 + NAD(+) = sirohydrochlorin + NADH + 2 H(+) [RHEA:15613]
  siroheme + 2 H(+) = sirohydrochlorin + Fe(2+) [RHEA:24360]
  Function: Multifunctional enzyme that catalyzes the SAM-dependent methylations of uroporphyrinogen III at position C-2 and C-7 to form precorrin-2 via precorrin-1. Then it catalyzes the NAD-dependent ring dehydrogenation of precorrin-2 to yield sirohydrochlorin. Finally, it catalyzes the ferrochelation of sirohydrochlorin to yield siroheme.
  Evidence for the pathway: by sequence model
